TSR2 (Homo sapiens): relations recorded in Comparative Toxicogenomics Database
This database curates links between chemicals and genes. Its gene-to-gene pairs are inferred by rule, often only because both genes are linked to the same chemical, so the cited papers may not show a direct effect.

TSR2 has its state changed by AQP7 [PMID 11972053, 32406909]; AQP9 [PMID 11972053, 19341753, 32406909]; AS3MT [PMID 28537708, 32406909]; CTSL [PMID 23968587, 32406909]; GSTO1 [PMID 16930657, 32406909]; OGA; PNP [PMID 12928150, 19248796, 32406909]; SLCO1B1 [PMID 16479312, 32406909].
TSR2 is affected by (-)-epigallocatechin 3-gallate [PMID 22079256]; Lactic Acid [PMID 30851411]; Resveratrol [PMID 23557933]; T-2 toxin [PMID 34581912]; arsenite(3-) [PMID 32406909]; benzo[a]pyrene [PMID 27901495]; cadmium atom [PMID 35301059]; diethylstilbestrol [PMID 36621641]; doxorubicin [PMID 29803840]; enzyme inhibitor [PMID 23301498]; lead(0) [PMID 19921347]; potassium chromate [PMID 22079256]; tetrahydropalmatine [PMID 20109541].
TSR2 is in a complex with G3BP1.